4-chlorobiphenyl
Rattus norvegicus, Comparative Toxicogenomics Database, MeSH C006983

Interactions in context:
- MAPK1 protein modified form results in increased susceptibility to 4-chlorobiphenyl analog (PMID 19631230)
- MAPK3 protein modified form results in increased susceptibility to 4-chlorobiphenyl analog (PMID 19631230)
